# MAP1LC3B
Type: protein
Organism: Homo sapiens
Identifier: Q9GZQ8
Protein name: Microtubule-associated protein 1 light chain 3 beta

Curated causal relations that act on it:
- ADNP (Activity-dependent neuroprotector homeobox protein) up-regulates the activity of MAP1LC3B by binding.
  Evidence (PMID 24365867; Rattus norvegicus, hippocampus): Here, we show for the first time that hippocampal ADNP deficiency paralleled reduced beclin1 expression which, in turn, parallels increased tauopathy and cell death. We now show that ADNP directly interacts with LC3B, implicating the requirement of a healthy ADNP system for the apoptotic/autophagy processes.
- ATG7 (Ubiquitin-like modifier-activating enzyme ATG7) up-regulates MAP1LC3B by binding.
  Evidence (PMID 22170151; Homo sapiens): These results indicated that the fap motif of atg7 is indispensable for formation of the atg3-lc3 e2-substrate intermediate through the interaction of atg7 with atg3.
- FYCO1 (FYVE and coiled-coil domain-containing protein 1) up-regulates the activity of MAP1LC3B by binding.
  Evidence (PMID 26468287; Homo sapiens, HEK-293 cell): The preferential binding to LC3A and -B was confirmed in vivo by co-immunoprecipitation experiments of Myc-tagged FYCO1 and GFP fusions of human ATG8 family pro-teins expressed in HEK293 cells (Fig. 2B). GFP-LC3A and GFP-LC3B were efficiently co-precipitated with Myc-FYCO1,whereas GFP-LC3C, GFP-GABARAP, GFP-GABARAPL1 and-L2 were not. The effects we see on late steps of basal autophagy on mutation of the FYCO1 LIR motif correlate with a role of FYCO1 in regulating kinesin-mediated transport of LC3-positive autophagic structures.
- TP53INP1 (Tumor protein p53-inducible nuclear protein 1) up-regulates MAP1LC3B by binding.
  Evidence (PMID 22421968; Homo sapiens): Tp53inp1-lc3 interaction occurs via a functional lc3-interacting region (lir)
- ATG4B (Cysteine protease ATG4B) up-regulates MAP1LC3B by cleavage.
  Evidence (PMID 15187094; Homo sapiens, HEK-293 cell, HeLa cell): Human atg4 homologues cleave the carboxyl termini of the three human atg8 homologues, microtubule-associated protein light chain 3 (lc3), gabarap, and gate-16.
- ACSS2 (Acetyl-coenzyme A synthetase, cytoplasmic) increases the expression of MAP1LC3B by transcriptional regulation.
  Evidence (PMID 28552616): As expected, we found that glucose deprivation induced the binding of TFEB (Figure S4C) and ACSS2 (Figure S4D) to the promoter regions of MAP1LC3B, ATG3, and WIPI-1 as well as mRNA (Figure 3H) and protein (Figure 3I) expression of these genes;
- GDNF (Glial cell line-derived neurotrophic factor) increases the expression of MAP1LC3B by transcriptional regulation (indirect).
  Evidence (PMID 15212950; Rattus norvegicus, neural stem cell): We characterize the network of 43 genes induced by GDNF overproduction of neuronal progenitor cells (ST14A), which mainly regulate migration and differentiation of neuronal progenitor cells.Laminin, Mpl3, Alcam, Bin1, Id1, Id2, Id3, neuregulin1, the ephrinB2-receptor, neuritin, focal adhesion kinase (FAK), Tc10, Pdpk1, clusterin, GTP-cyclooxygenase1, and follistatin are genes up-regulated by GDNF overexpression.
- TFEB (Transcription factor EB) increases the expression of MAP1LC3B by transcriptional regulation.
  Evidence (PMID 28552616): As expected, we found that glucose deprivation induced the binding of TFEB (Figure S4C) and ACSS2 (Figure S4D) to the promoter regions of MAP1LC3B, ATG3, and WIPI-1 as well as mRNA (Figure 3H) and protein (Figure 3I) expression of these genes;
- NEK9 (Serine/threonine-protein kinase Nek9) down-regulates the activity of MAP1LC3B by phosphorylation at Thr50 (QLPVLDKtKFLVPDH).
  Evidence (PMID 31857374; in vitro; done): LC3B is phosphorylated at Thr-50 within the LDS by serine/threonine kinase (STK) 3 and STK4. Here, we identified LIR motifs in STK3 and atypical protein kinase Cζ (PKCζ) and never in mitosis A (NIMA)-related kinase 9 (NEK9). All three kinases phosphorylated LC3B Thr-50 in vitro A phospho-mimicking substitution of Thr-50 impaired binding of several LIR-containing proteins, such as ATG4B, FYVE, and coiled-coil domain-containing 1 (FYCO1), and autophagy cargo receptors p62/sequestosome 1 (SQSTM1) and neighbor of BRCA1 gene (NBR1).
- PRKCZ (Protein kinase C zeta type) down-regulates the activity of MAP1LC3B by phosphorylation at Thr50 (QLPVLDKtKFLVPDH).
  Evidence (PMID 31857374; in vitro; done): LC3B is phosphorylated at Thr-50 within the LDS by serine/threonine kinase (STK) 3 and STK4. Here, we identified LIR motifs in STK3 and atypical protein kinase Cζ (PKCζ) and never in mitosis A (NIMA)-related kinase 9 (NEK9). All three kinases phosphorylated LC3B Thr-50 in vitro A phospho-mimicking substitution of Thr-50 impaired binding of several LIR-containing proteins, such as ATG4B, FYVE, and coiled-coil domain-containing 1 (FYCO1), and autophagy cargo receptors p62/sequestosome 1 (SQSTM1) and neighbor of BRCA1 gene (NBR1).
- STK3/4 (protein family: STK4, STK3) down-regulates the activity of MAP1LC3B by phosphorylation at Thr50 (QLPVLDKtKFLVPDH).
  Evidence (PMID 31857374; in vitro; done): LC3B is phosphorylated at Thr-50 within the LDS by serine/threonine kinase (STK) 3 and STK4. Here, we identified LIR motifs in STK3 and atypical protein kinase Cζ (PKCζ) and never in mitosis A (NIMA)-related kinase 9 (NEK9). All three kinases phosphorylated LC3B Thr-50 in vitro A phospho-mimicking substitution of Thr-50 impaired binding of several LIR-containing proteins, such as ATG4B, FYVE, and coiled-coil domain-containing 1 (FYCO1), and autophagy cargo receptors p62/sequestosome 1 (SQSTM1) and neighbor of BRCA1 gene (NBR1).
- TRAF6 (TNF receptor-associated factor 6) destabilizes MAP1LC3B by polyubiquitination.
  Evidence (PMID 30806153; Homo sapiens, HEK-293T cell): TRAF6 catalyzes K63-linked polyubiquitination of LC3B and promotes the formation of the LC3B-ATG7 and LC3B-CTNNB1 complexes.